Apbb2: innate immunity interactions
Curated in InnateDB. Organism: Mus musculus.

APBB2 physically interacts with APBB2 (physical interaction). gst pull down, neuroblast, neuroblastoma cell line, PMID 15629131
Apbb2 physically interacts with Apbb2 (physical interaction). gst pull down, fibroblast, connective tissue, PMID 15629131
MAPK8 physically interacts with Apbb2 (physical interaction). gst pull down, neuroblast, neuroblastoma cell line, PMID 15629131
Mapk8 physically interacts with Apbb2 (physical interaction). gst pull down, fibroblast, connective tissue, PMID 15629131